A compound

Properties
* Formula: C6H12O6
* Exact mass: 180.0634
* Mol weight: 180.16

Reactions
* L-Rhamnono-1,4-lactone + H2O <=> this compound (R03772, EC 3.1.1.65)
* this compound <=> 2-Dehydro-3-deoxy-L-rhamnonate + H2O (R03774, EC 4.2.1.90)

Pathways
* Fructose and mannose metabolism (map00051)
* Metabolic pathways (map01100)
* Microbial metabolism in diverse environments (map01120)

Classification
* Lipids > FA  Fatty acyls > FA01 Fatty Acids and Conjugates > FA0105 Hydroxy fatty acids

This compound is L-Rhamnonate.
KEGG compound C01934
Also called: 6-Deoxy-L-mannonic acid

Cross-references
* CAS: 6422-34-0
* PubChem: 5039
* ChEBI: 17357 21376
* LIPIDMAPS: LMFA01050532
* J-GLOBAL: J13.859B
